Remoxipride Drug Metabolism Action Pathway (PW144534)

Organism: Homo sapiens
Category: Drug Action

Compounds and other labels in the diagram
Remoxipride